pathway: Methane metabolism

ModelSEED model template for Gram-positive bacteria, version 7. Each reaction is followed by the functional roles that bring it into a model.

NADP + Formate => NADPH + CO2 (rxn00103; conditional)
ATP + CoA + Acetate => PPi + AMP + Acetyl-CoA + H+ (rxn00175; conditional)
  requires: Acetyl-coenzyme A synthetase (EC 6.2.1.1) OR Acetyl-CoA synthetase (EC 6.2.1.1) OR Acyl-CoA synthetases (AMP-forming)/AMP-acid ligases
Phosphate + Acetyl-CoA <=> CoA + Acetylphosphate (rxn00173; conditional)
  requires: Phosphate acetyltransferase (EC 2.3.1.8) OR Phosphate acetyltransferase (EC 2.3.1.8), ethanolamine utilization-specific
ATP + Acetate <=> ADP + Acetylphosphate (rxn00225; conditional)
  requires: Acetate kinase (EC 2.7.2.1) OR Propionate kinase, propanediol utilization (EC 2.7.2.1)
2-Phospho-D-glycerate <=> H2O + Phosphoenolpyruvate (rxn00459; conditional)
  requires: Enolase (EC 4.2.1.11)
Phosphate + Oxaloacetate + H+ <=> H2O + CO2 + Phosphoenolpyruvate (rxn00251; conditional)
  requires: Phosphoenolpyruvate carboxylase (EC 4.1.1.31) OR Phosphoenolpyruvate carboxylase, archaeal (EC 4.1.1.31)
L-Glutamate + Methanamine <=> NH3 + N-Methyl-L-glutamate (rxn01160; conditional)
H2O + (2R)-Phosphosulfolactate => Phosphate + (2R)-3-Sulfolactate (rxn04036; conditional)
  requires: 2-phosphosulfolactate phosphatase (EC 3.1.3.71)
NAD + (2R)-3-Sulfolactate <=> NADH + H+ + 3-Sulfopyruvate (rxn04934; conditional)
  requires: (R)-2-hydroxyacid dehydrogenase, similar to L-sulfolactate dehydrogenase (EC 1.1.1.272) AND L-sulfolactate dehydrogenase (EC 1.1.1.272)
H+ + 3-Sulfopyruvate => CO2 + Sulfoacetaldehyde (rxn04026; conditional)
  requires: Sulfopyruvate decarboxylase - alpha subunit (EC 4.1.1.79) AND Sulfopyruvate decarboxylase - beta subunit (EC 4.1.1.79)
Phosphoenolpyruvate + Sulfite => (2R)-Phosphosulfolactate (rxn07307; conditional)
  requires: Phosphosulfolactate synthase (EC 4.4.1.19)
H2O + ATP + Pyruvate => Phosphate + AMP + Phosphoenolpyruvate + 3 H+ (rxn00147; conditional)
  requires: Phosphoenolpyruvate synthase (EC 2.7.9.2) OR (Putative phosphoenolpyruvate synthase/pyruvate phosphate dikinase, C-terminal domain AND Putative phosphoenolpyruvate synthase/pyruvate phosphate dikinase, N-terminal domain)
ATP + L-Threonine + 7-mercaptoheptanoic acid => ADP + Phosphate + H+ + 7-mercaptoheptanoylthreonine (rxn10425; gapfilling)
ATP + 7-mercaptoheptanoylthreonine => ADP + HTP (rxn10475; gapfilling)
Methyl CoM + HTP <=> H+ + Methane + CoM-S-S-CoB (rxn03127; conditional)
  requires: Methyl coenzyme M reductase alpha subunit (EC 2.8.4.1) AND Methyl coenzyme M reductase I alpha subunit (EC 2.8.4.1) AND Methyl coenzyme M reductase gamma subunit (EC 2.8.4.1) AND Methyl coenzyme M reductase beta subunit (EC 2.8.4.1) AND coenzyme-B sulfoethylthiotransferase (EC 2.8.4.1)
NADH + O2 + H+ + Methane => H2O + NAD + Methanol (rxn00843; conditional)
NAD + Methanol <=> NADH + Formaldehyde + H+ (rxn00430; conditional)
  requires: methanol dehydrogenase (EC 1.1.1.244)
H2O + NAD + Formaldehyde <=> NADH + Formate + 2 H+ (rxn00429; conditional)
  requires: Glutathione-independent formaldehyde dehydrogenase (EC 1.2.1.46)
NAD + 1-Hydroxypentane-1,2,5-tricarboxylate => NADH + CO2 + 2-Oxopimelate (rxn11745; gapfilling)
H2O + Acetyl-CoA + 2-Oxopimelate => CoA + H+ + (R)-(homo)3citrate (rxn11859; conditional)
  requires: Coenzyme B synthesis from 2-oxoglutarate: steps 1, 6, and 10
(R)-(homo)3citrate <=> H2O + cis-(homo)3aconitate (rxn10596; gapfilling)
  requires: Methanogen homoaconitase, large subunit (EC 4.2.1.114) AND Methanogen homoaconitase, small subunit (EC 4.2.1.114)
H2O + cis-(homo)3aconitate <=> (-)threo-iso(homo)3citrate (rxn10469; gapfilling)
  requires: Homoaconitase small subunit (EC 4.2.1.36) AND Homoaconitase large subunit (EC 4.2.1.36)
NAD + (-)threo-iso(homo)3citrate => NADH + CO2 + 2-Oxosuberate (rxn39887; gapfilling)
  requires: Coenzyme B synthesis from 2-oxoglutarate: steps 5, 9, and 13
H+ + 2-Oxosuberate => CO2 + 7-oxoheptanoic acid (rxn11855; gapfilling)
NAD + 1-Hydroxyhexane-1,2,6-tricarboxylate => NADH + CO2 + 2-Oxosuberate (rxn11746; gapfilling)
GTP + (2S)-2-Phospholactate <=> PPi + lactyl-(2)-diphospho-(5')-guanosine (rxn16234; conditional)
  requires: 2-phospho-L-lactate guanylyltransferase (EC 2.7.7.68)
7,8-didemethyl-8-hydroxy-5-deazariboflavin + lactyl-(2)-diphospho-(5')-guanosine => 2 H+ + GMP + Coenzyme F420-0 (rxn16235; conditional)
  requires: Lactyl (2) diphospho-(5')guanosine:7,8-didemethyl-8-hydroxy-5-deazariboflavin 2-phospho-L-lactate transferase (EC 2.7.8.28)
L-Glutamate + GTP + Coenzyme F420-0 => Phosphate + GDP + H+ + Coenzyme F420-1 (rxn16236; conditional)
  requires: coenzyme F420-0:L-glutamate ligase (EC 6.3.2.31)
L-Glutamate + GTP + Coenzyme F420-1 => Phosphate + GDP + Coenzyme F420 (rxn16237; conditional)
  requires: F420-1:L-glutamate ligase (EC 6.3.2.34)
H+ + Coenzyme F420 + 5,10-Methylenetetrahydromethanopterin <=> Reduced coenzyme F420 + 5,10-Methenyltetrahydromethanopterin (rxn03079; conditional)
  requires: Methylene tetrahydromethanopterin dehydrogenase (EC 1.5.99.9) OR F420-dependent methylenetetrahydromethanopterin dehydrogenase (EC 1.5.99.9)
H2O + 5,10-Methenyltetrahydromethanopterin <=> H+ + 5-Formyl-H4MPT (rxn02480; conditional)
  requires: N(5),N(10)-methenyltetrahydromethanopterin cyclohydrolase (EC 3.5.4.27)
Methanofuran + 5-Formyl-H4MPT => H+ + Formylmethanofuran + H4MPT (rxn02431; conditional)
  requires: Formylmethanofuran--tetrahydromethanopterin N-formyltransferase (EC 2.3.1.101)
Formaldehyde + H4MPT <=> H2O + 5,10-Methylenetetrahydromethanopterin (rxn07847; gapfilling)
  requires: 5,6,7,8-tetrahydromethanopterin hydro-lyase (EC 4.2.1.147)
Reduced coenzyme F420 + 5,10-Methylenetetrahydromethanopterin <=> Coenzyme F420 + 5-Methyl-H4MPT (rxn03085; conditional)
  requires: F420-dependent N(5),N(10)-methylenetetrahydromethanopterin reductase (EC 1.5.99.11)
CoM [cytosol] + 5-Methyl-H4MPT [cytosol] + 2 Na+ [cytosol] <=> H4MPT [cytosol] + Methyl CoM [cytosol] + 2 Na+ [extracellular] (rxn03020; conditional)
  requires: N5-methyltetrahydromethanopterin:coenzyme M methyltransferase subunit F (EC 2.1.1.86) AND N5-methyltetrahydromethanopterin:coenzyme M methyltransferase subunit D (EC 2.1.1.86) AND N5-methyltetrahydromethanopterin:coenzyme M methyltransferase subunit H (EC 2.1.1.86) AND N5-methyltetrahydromethanopterin:coenzyme M methyltransferase subunit E (EC 2.1.1.86) AND N5-methyltetrahydromethanopterin:coenzyme M methyltransferase subunit G (EC 2.1.1.86) AND N5-methyltetrahydromethanopterin:coenzyme M methyltransferase subunit A (EC 2.1.1.86) AND N5-methyltetrahydromethanopterin:coenzyme M methyltransferase subunit B (EC 2.1.1.86) AND N5-methyltetrahydromethanopterin:coenzyme M methyltransferase subunit C (EC 2.1.1.86)
CoA + CO + 5-Methyl-H4MPT => Acetyl-CoA + H+ + H4MPT (rxn15962; conditional)
  requires: CO dehydrogenase/acetyl-CoA synthase subunit beta, acetyl-CoA synthase (EC 2.3.1.169) AND CO dehydrogenase/acetyl-CoA synthase, acetyl-CoA synthase subunit (EC 2.3.1.169)
H2O + CO + Oxidizedferredoxin => CO2 + 3 H+ + Reducedferredoxin (rxn07189; conditional)
CoA + Pyruvate + 2 Oxidizedferredoxin => CO2 + Acetyl-CoA + H+ + 2 Reducedferredoxin (rxn13974; conditional)
  requires: (Pyruvate:ferredoxin oxidoreductase, beta subunit (EC 1.2.7.1) AND Pyruvate:ferredoxin oxidoreductase, gamma subunit (EC 1.2.7.1) AND Pyruvate:ferredoxin oxidoreductase, delta subunit (EC 1.2.7.1) AND Pyruvate:ferredoxin oxidoreductase, alpha subunit (EC 1.2.7.1)) OR 2-oxoglutarate/2-oxoacid ferredoxin oxidoreductase, gamma subunit (EC 1.2.7.-) OR 2-oxoglutarate/2-oxoacid ferredoxin oxidoreductase, beta subunit (EC 1.2.7.-) OR 2-oxoglutarate/2-oxoacid ferredoxin oxidoreductase, alpha subunit (EC 1.2.7.-)
H2O + S-Formylglutathione <=> GSH + Formate + H+ (rxn00377; conditional)
  requires: S-formylglutathione hydrolase (EC 3.1.2.12)
O2 + Methanol => H2O2 + Formaldehyde (rxn00432; conditional)
H2O + 2 Formaldehyde <=> Formate + H+ + Methanol (rxn00435; conditional)
Methanol + CoM <=> H2O + Methyl CoM (rxn10568; gapfilling)
(CH3)3N + CoM <=> (CH3)2NH + Methyl CoM (rxn10613; gapfilling)
ATP + D-fructose-6-phosphate => ADP + H+ + D-fructose-1,6-bisphosphate (rxn00545; conditional)
  requires: 6-phosphofructokinase class II (EC 2.7.1.11) OR 6-phosphofructokinase (EC 2.7.1.11)
H2O + D-fructose-1,6-bisphosphate => Phosphate + D-fructose-6-phosphate (rxn00549; conditional)
  requires: Fructose-1,6-bisphosphatase, GlpX type (EC 3.1.3.11) OR Fructose-1,6-bisphosphatase, type V, archaeal (EC 3.1.3.11) OR Fructose-1,6-bisphosphatase, type I (EC 3.1.3.11) OR Fructose-1,6-bisphosphatase, Bacillus type (EC 3.1.3.11) OR Fructose-1,6-bisphosphatase, Mycobacterial type SUP1 (EC 3.1.3.11) OR Fructose-bisphosphate aldolase/bisphosphatase ancestral bifunctional (EC 4.1.2.13) (EC 3.1.3.11)
D-arabino-6-Phospho-hex-3-ulose <=> D-fructose-6-phosphate (rxn03644; conditional)
  requires: 6-phospho-3-hexuloisomerase OR 6-phospho-3-hexuloisomerase (EC 5.3.1.27)
ATP + Glycerone => ADP + H+ + Glycerone-phosphate (rxn00744; conditional)
  requires: Dihydroxyacetone kinase, ATP-dependent (EC 2.7.1.29) OR Putative dihydroxyacetone kinase (EC 2.7.1.29), ADP-binding subunit OR Putative dihydroxyacetone kinase (EC 2.7.1.29), dihydroxyacetone binding subunit OR Dihydroxyacetone kinase family protein
D-fructose-1,6-bisphosphate <=> Glycerone-phosphate + Glyceraldehyde3-phosphate (rxn00786; conditional)
  requires: Fructose-bisphosphate aldolase class II (EC 4.1.2.13) OR Fructose-bisphosphate aldolase class I (EC 4.1.2.13) OR Fructose-bisphosphate aldolase, archaeal class I (EC 4.1.2.13) OR Fructose-bisphosphate aldolase class II (EC 4.1.2.13) homolog OR Fructose-bisphosphate aldolase/bisphosphatase ancestral bifunctional (EC 4.1.2.13) (EC 3.1.3.11)
Formaldehyde + D-Xylulose5-phosphate <=> Glyceraldehyde3-phosphate + Glycerone (rxn01048; conditional)
H+ + (CH3)3NO <=> Formaldehyde + (CH3)2NH (rxn01818; conditional)
Formaldehyde + D-Ribulose5-phosphate <=> D-arabino-6-Phospho-hex-3-ulose (rxn03643; conditional)
  requires: D-arabino-3-hexulose 6-phosphate formaldehyde lyase OR D-arabino-3-hexulose 6-phosphate formaldehyde-lyase (EC 4.1.2.43)
H2O + FAD + (CH3)3N <=> (CH3)3NO + FADH2 (rxn01862; conditional)
NADH + O2 + (CH3)3N => H2O + NAD + (CH3)3NO (rxn03899; conditional)
H+ + CoM-S-S-CoB + Dihydromethanophenazine <=> CoM + HTP + Methanophenazine (rxn03126; conditional)
  requires: CoB--CoM heterodisulfide reductase subunit B (EC 1.8.98.1) OR CoB--CoM heterodisulfide reductase subunit C (EC 1.8.98.1) OR CoB--CoM heterodisulfide reductase subunit A (EC 1.8.98.1)
GSH + Formaldehyde <=> S-(Hydroxymethyl)glutathione (rxn04791; spontaneous)
  requires: Glutathione-dependent formaldehyde-activating enzyme (EC 4.4.1.22)
NAD + S-(Hydroxymethyl)glutathione <=> NADH + H+ + S-Formylglutathione (rxn04792; conditional)
  requires: S-(hydroxymethyl)glutathione dehydrogenase (EC 1.1.1.284)
Coenzyme F420 + H2 <=> Reduced coenzyme F420 (rxn06299; conditional)
  requires: (Coenzyme F420 hydrogenase alpha subunit (FruA) (EC 1.12.98.1) AND Coenzyme F420 hydrogenase alpha subunit (FrcA) (EC 1.12.98.1) AND Coenzyme F420 hydrogenase beta subunit (FruB) (EC 1.12.98.1) AND Coenzyme F420 hydrogenase beta subunit (FrcB) (EC 1.12.98.1) AND coenzyme F420 hydrogenase (EC 1.12.98.1) AND Coenzyme F420 hydrogenase gamma subunit (FruG) (EC 1.12.98.1) AND Coenzyme F420 hydrogenase gamma subunit (FrcG) (EC 1.12.98.1)) OR Coenzyme F420-reducing hydrogenase related protein
5,10-Methenyltetrahydromethanopterin + H2 => H+ + 5,10-Methylenetetrahydromethanopterin (rxn06696; conditional)
  requires: H(2)-dependent N5,N10-methylenetetrahydromethanopterin dehydrogenase OR 5,10-methenyltetrahydromethanopterin hydrogenase (EC 1.12.98.2)
NADP + 5,10-Methylenetetrahydromethanopterin <=> NADPH + 5,10-Methenyltetrahydromethanopterin (rxn07848; conditional)
H2O + Formylmethanofuran <=> Formate + Methanofuran (rxn07849; conditional)
H2O + cis-(homo)2aconitate <=> (-)threo-iso(homo)2citrate (rxn10468; gapfilling)
  requires: Methanogen homoaconitase, large subunit (EC 4.2.1.114) AND Methanogen homoaconitase, small subunit (EC 4.2.1.114)
NAD + (-)threo-iso(homo)2citrate => NADH + CO2 + 2-Oxopimelate (rxn39886; conditional)
  requires: Coenzyme B synthesis from 2-oxoglutarate: steps 5, 9, and 13
(R)-(homo)2citrate <=> H2O + cis-(homo)2aconitate (rxn10595; gapfilling)
  requires: Methanogen homoaconitase, large subunit (EC 4.2.1.114) AND Methanogen homoaconitase, small subunit (EC 4.2.1.114)
H2O + Acetyl-CoA + 2-Oxoadipate => CoA + H+ + (R)-(homo)2citrate (rxn11858; conditional)
  requires: Coenzyme B synthesis from 2-oxoglutarate: steps 1, 6, and 10
2 Cytochrome c3+ + Methanol <=> Formaldehyde + 2 H+ + 2 Cytochrome c2+ (rxn14207; conditional)
L-Serine + H4MPT <=> H2O + Glycine + 5,10-Methylenetetrahydromethanopterin (rxn15964; conditional)
  requires: Serine hydroxymethyltransferase (tetrahydromethanopterin-dependent)
ATP + L-Glutamate + Coenzyme F420 => ADP + Phosphate + 2 H+ + Coenzyme F420-3 (rxn16238; conditional)
  requires: Coenzyme gamma-F420-2:L-glutamate ligase (EC 6.3.2.32)